Organism: Pseudomonas aeruginosa PAO1
Location: Cytoplasmic
General function: Involved in acyl-CoA hydrolase activity
Specific function: Can hydrolyze a broad range of acyl-CoA thioesters. Its physiological function is not known

## Reactions
trans-Octadec-2-enoyl-CoA + Water + Trans-Octadec-2-enoyl-CoA => Coenzyme A + Hydrogen ion + Elaidic acid
ACYL-COA + Water => coenzyme A + Carboxylates + Hydrogen ion

## Metabolites
(2E)-Hexadecenoyl-CoA; (2E)-Tetradecenoyl-CoA; Caprylic acid; Coenzyme A; Decanoate (N-C10:0); Decanoyl-CoA (N-C10:0CoA); Dodecanoate (N-C12:0); Hexanoate (N-C6:0); Hexanoyl-CoA; Hydrogen ion; Lauroyl-CoA; Octadecanoate (N-C18:0); Octadecenoate (N-C18:1); Octadecenoyl-CoA (N-C18:1CoA); Octanoyl-CoA; Palmitic acid; Palmityl-CoA; Stearoyl-CoA; tetradecanoate (n-C14:0); Tetradecanoyl-CoA; Tetradecenoate (N-C14:1); Trans-Octadec-2-enoyl-CoA; Water

## Gene Ontology
Function: acyl-CoA thioesterase activity; catalytic activity; CoA hydrolase activity; hydrolase activity; hydrolase activity, acting on ester bonds; thiolester hydrolase activity
Process: acyl-CoA metabolic process; cellular metabolic process; coenzyme metabolic process; cofactor metabolic process; metabolic process

Protein: Acyl-CoA thioesterase 2 (tesB, PA3942); also called Acyl-CoA thioesterase II, TEII